MNXR167958: reaction in the MetaNetX namespace

Reaction: hexadecanoate + 2-(5Z,8Z,11Z,14Z)-eicosatetraenoyl-sn-glycero-3-phospho-L-serine + H(+) = 1-hexadecanoyl-2-(5Z,8Z,11Z,14Z-eicosatetraenoyl)-sn-glycero-3-phospho-L-serine + H2O
Mass and charge balanced.
Compounds:
- hexadecanoate (MNXM108; chebi:7896), C16H31O2, charge -1, SMILES CCCCCCCCCCCCCCCC(=O)[O-]
- 2-(5Z,8Z,11Z,14Z)-eicosatetraenoyl-sn-glycero-3-phospho-L-serine (MNXM146883; chebi:77830), C26H43NO9P, charge -1, SMILES CCCCC/C=C\C/C=C\C/C=C\C/C=C\CCCC(=O)O[C@H](CO)COP(=O)([O-])OC[C@H]([NH3+])C(=O)[O-]
- H(+) (MNXM1; mnx:PROTON), H, charge 1, SMILES [H+]
- 1-hexadecanoyl-2-(5Z,8Z,11Z,14Z-eicosatetraenoyl)-sn-glycero-3-phospho-L-serine (MNXM78621; chebi:75032), C42H73NO10P, charge -1, SMILES CCCCC/C=C\C/C=C\C/C=C\C/C=C\CCCC(=O)O[C@H](COC(=O)CCCCCCCCCCCCCCC)COP(=O)([O-])OC[C@H]([NH3+])C(=O)[O-]
- H2O (WATER; mnx:WATER), H2O, charge 0, SMILES [H]O[H]

The same reaction in each source database:
- Rhea 41187: 1-hexadecanoyl-2-(5Z,8Z,11Z,14Z-eicosatetraenoyl)-sn-glycero-3-phospho-L-serine + H2O = 2-(5Z,8Z,11Z,14Z)-eicosatetraenoyl-sn-glycero-3-phospho-L-serine + hexadecanoate + H(+)
